GSR: innate immunity interactions
Curated in InnateDB. Organism: Homo sapiens.

GSR interacts with ELAVL1 (physical association; GSR rna). anti bait coimmunoprecipitation, epithelial cell, cervical cancer cell line, PMID 19322201
ISG15 interacts with GSR (physical association). affinity chromatography technology, PMID 16009940; unspecified method, epithelial cell, cervical cancer cell line, PMID 16009940
PJA1 physically interacts with GSR (physical interaction). two hybrid, PMID 16169070